Vitamin D and resveratrol immune response against SARS-CoV-2 infection
Comparison of Vitamin D and Resveratrol Performances in COVID-19. Cristina Russo, et al. Nutrients. 2023 Jun;15(11). PMC10255599, F2

Vitamin D and resveratrol immune response against SARS-CoV-2 infection. Vitamin D interacts with the cells of the innate immunity by activating TLRs and upregulating CYP27B1. The mechanism by which TLR binding improves CYP27B1 expression involves JAK-STAT, C/EBPβ, and p38 MAPK pathways. Following TLRs stimulation, vitamin D activates innate immunity, increasing cathelicidins and β-defensins. VDR is expressed in many immune cells. Once vitamin D is hydroxylated interacts with VDR, vitamin D/VDR complex negatively regulates STAT3. Vitamin D exerts its effects through genomic mechanisms modulated by VDR/RXR complex to bind to VDRE in target genes of immune cells such as neutrophils, macrophages, dendritic cells, and T and B lymphocytes. VDRE promotes the recruitment of nuclear proteins in transcriptional-complex-modulating inflammatory response. Resveratrol acts against COVID-19 inhibiting TRIF signaling in the TLRs pathway by RIP1/TANK in the TRIF complex. It inhibits STAT3 phosphorylation. Resveratrol reduces COX-2 expression by preventing TRIF signaling. Resveratrol also activates the SIRT1 pathway, which disrupts TLR4/NF-κB/STAT signal, decreasing cytokine storm. Resveratrol-inducing SIRT1 can mediate β-defensins induction. Both vitamin D and resveratrol inhibit NF-κB and consequently, NLRP3 inflammasome, avoiding CD4+ T cell activation and cytokine storm. Abbreviations: AP1—activator protein 1; C/EBPβ—CCAAT/enhancer binding protein β; CD4T—CYP27B1, cytochrome P450 family 27 subfamily B member 1; COX2—cyclooxygenase-2; JAK-STAT—Janus kinase/signal transducer and activator of transcription; NF-κB—nuclear factor kappa B; NLRP3—NLR family pyrin-domain-containing 3; p38 MAPK—p38 mitogen-activated protein kinase; RIP1—receptor-interacting protein; RXR—retinoid X receptor; SIRT1—sirtuin 1; STAT 3—signal transducer and activator of transcription 3; TANK—TRAF family member-associated NFKB activator; TLR—Toll-like receptor; TRIF—TIR-domain-containing, adapter-inducing interferon-β; VDR—vitamin D receptor; VDRE—vitamin D response elements

Text mining of the figure suggests these Homo sapiens genes: CYP27B1, EBP, VDR, SIRT1, TANK, CD4, STAT3, NLRP3
